# Ovarian cancer cells (part 2 of 2)
Organism: Homo sapiens
Source: Vesiclepedia, tissue

Members (6038):
1. MFF, MFGE8, MFN1, MFSD10, MFSD12, MFSD14B, MFSD6, MGAM, MGAT1, MGAT2, MGAT5, MGLL, MGME1, MGMT, MGP, MGRN1, MGST1, MGST3, MIA, MIA3, MICA, MICAL1, MICAL3, MICALL1, MICB, MICOS10, MICOS13, MICU2, MID1, MIDN, MIEN1, MIF, MINK1, MINPP1, MIOS, MISP, MITD1, MIX23, MKI67, MLANA, MLEC, MLF2, MLKL, MLLT11, MLPH, MMAA, MMAB, MME, MMGT1, MMP1
2. MMP11, MMP13, MMP14, MMP15, MMP19, MMP2, MMP28, MMP7, MMP9, MMRN2, MMS19, MNDA, MOB1A, MOB1B, MOB3A, MOB4, MOCS2, MOG, MOGS, MON2, MORC3, MOV10, MOXD1, MPDU1, MPG, MPHOSPH10, MPHOSPH6, MPI, MPO, MPP1, MPP7, MPRIP, MPST, MPV17, MPZ, MPZL1, MPZL2, MRAS, MRC2, MRE11, MREG, MRGPRF, MRI1, MROH1, MROH2B, MRPL1, MRPL10, MRPL11, MRPL13, MRPL14
3. MRPL15, MRPL17, MRPL18, MRPL19, MRPL2, MRPL20, MRPL21, MRPL22, MRPL23, MRPL27, MRPL28, MRPL30, MRPL37, MRPL4, MRPL40, MRPL41, MRPL43, MRPL44, MRPL46, MRPL48, MRPL50, MRPL53, MRPL57, MRPL58, MRPL9, MRPS11, MRPS14, MRPS15, MRPS16, MRPS17, MRPS18B, MRPS2, MRPS21, MRPS22, MRPS23, MRPS24, MRPS26, MRPS27, MRPS28, MRPS30, MRPS33, MRPS34, MRPS35, MRPS5, MRPS6, MRPS7, MRRF, MRTO4, MSH2, MSH3
4. MSH6, MSI2, MSLN, MSMO1, MSMP, MSN, MSRA, MST1R, MT-ATP6, MT-CO2, MT-CYB, MT-ND4, MT-ND5, MTA1, MTA2, MTAP, MTDH, MTHFD1, MTHFD1L, MTHFD2, MTHFR, MTHFS, MTM1, MTMR2, MTMR8, MTOR, MTPN, MTR, MTREX, MTSS2, MTX1, MTX2, MUC1, MUC16, MUC4, MUC5AC, MUC5B, MVB12A, MVB12B, MVD, MVK, MVP, MX1, MX2, MXRA7, MXRA8, MYADM, MYBBP1A, MYCBP, MYCBP2
5. MYDGF, MYG1, MYH10, MYH11, MYH14, MYH7B, MYH9, MYL10, MYL12A, MYL12B, MYL3, MYL4, MYL6, MYL6B, MYL9, MYO10, MYO18A, MYO1A, MYO1B, MYO1C, MYO1D, MYO1E, MYO1F, MYO1G, MYO5A, MYO5B, MYO5C, MYO6, MYO9B, MYOCD, MYOF, MYOM1, MYORG, MYOZ2, MYPN, MYRF, MYZAP, MZB1, MZT2A, NAA10, NAA11, NAA15, NAA16, NAA25, NAA38, NAA40, NAA50, NAA60, NAALAD2, NAALADL1
6. NACA, NADK, NADK2, NADSYN1, NAE1, NAGA, NAGK, NAGLU, NAMPT, NANP, NANS, NAP1L1, NAP1L4, NAPA, NAPB, NAPEPLD, NAPG, NAPRT, NARS1, NASP, NAT10, NAT2, NAXE, NBEA, NBEAL2, NBPF3, NCALD, NCAM1, NCAM2, NCAPD2, NCAPD3, NCAPG, NCAPH, NCBP1, NCBP2, NCCRP1, NCDN, NCEH1, NCF1, NCK1, NCK2, NCKAP1, NCKAP1L, NCL, NCLN, NCOA4, NCOA5, NCR3LG1, NCS1, NCSTN
7. NDE1, NDFIP1, NDFIP2, NDNF, NDRG1, NDRG2, NDRG3, NDRG4, NDST1, NDST3, NDST4, NDUFA10, NDUFA11, NDUFA12, NDUFA13, NDUFA2, NDUFA4, NDUFA5, NDUFA6, NDUFA7, NDUFA8, NDUFA9, NDUFAB1, NDUFAF3, NDUFAF4, NDUFB1, NDUFB10, NDUFB11, NDUFB3, NDUFB4, NDUFB5, NDUFB6, NDUFB7, NDUFB8, NDUFB9, NDUFS1, NDUFS2, NDUFS3, NDUFS4, NDUFS5, NDUFS6, NDUFS7, NDUFS8, NDUFV1, NDUFV2, NEB, NECAP2, NECTIN1, NECTIN2, NECTIN3
8. NEDD1, NEDD4, NEDD4L, NEDD8, NEFH, NEFL, NEFM, NEGR1, NEK6, NEK9, NELFB, NELFCD, NENF, NES, NEU1, NEU3, NEXN, NF1, NF2, NFIB, NFKB2, NFYC, NGDN, NGFR, NGLY1, NHERF1, NHERF2, NHLRC2, NHLRC3, NHP2, NHSL1, NHSL3, NIBAN1, NIBAN2, NID1, NID2, NIF3L1, NIFK, NINJ1, NINJ2, NIP7, NIPSNAP1, NIPSNAP3A, NIT1, NIT2, NKD1, NKRF, NLE1, NLGN1, NLGN4X
9. NLN, NLRP1, NLRP2, NLRX1, NMD3, NME1, NME2, NME3, NMES1, NMRAL1, NMT1, NMT2, NMU, NNMT, NNT, NOB1, NOC2L, NOC3L, NOC4L, NOG, NOL11, NOL3, NOL6, NOL9, NOLC1, NOM1, NOMO1, NOMO3, NONO, NOP10, NOP16, NOP2, NOP56, NOP58, NOSIP, NOSTRIN, NOTCH1, NOTCH2, NOTCH2NLA, NOTCH3, NOTUM, NPC1, NPC2, NPDC1, NPEPPS, NPLOC4, NPM1, NPM3, NPNT, NPR1
10. NPR2, NPR3, NPTN, NPTX2, NPW, NPY1R, NQO1, NQO2, NR2C2AP, NR3C1, NRAC, NRAS, NRBF2, NRBP1, NRDC, NRN1, NRP1, NRSN2, NSDHL, NSF, NSFL1C, NSMCE1, NSMCE2, NSUN2, NSUN5, NSUN6, NT5C2, NT5C3A, NT5DC1, NT5DC3, NT5E, NTMT1, NTN1, NTN4, NTPCR, NTS, NTSR1, NUBP2, NUCB1, NUCB2, NUDC, NUDCD1, NUDCD2, NUDT1, NUDT12, NUDT15, NUDT16, NUDT16L1, NUDT2, NUDT21
11. NUDT3, NUDT4, NUDT5, NUDT9, NUMA1, NUMB, NUP107, NUP133, NUP153, NUP160, NUP205, NUP210, NUP210L, NUP214, NUP35, NUP43, NUP50, NUP54, NUP62, NUP85, NUP88, NUP93, NUP98, NUTF2, NXF1, NXN, OARD1, OAS1, OAS2, OAS3, OASL, OAT, OCA2, OCC1, OCIAD1, OCIAD2, OCLN, ODR4, OGA, OGDH, OGFOD1, OGT, OLA1, OLFM1, OLFM2, OLFM4, OLFML2A, OLFML2B, OLFML3, OLR1
12. OPA1, OPA3, OPLAH, OPTN, OR10A5, OR3A3, OR51F2, OR5B3, OR5P3, OR6C74, ORMDL1, OSBP, OSBP2, OSBPL11, OSBPL3, OSBPL9, OSCP1, OSGEP, OSM, OSTF1, OSTM1, OTOF, OTUB1, OTUD5, OTUD6B, OTUD7B, OTULIN, OVCA2, OXCT1, OXSR1, OXTR, P2RX7, P2RY2, P2RY4, P2RY8, P3H1, P4HA1, P4HA2, P4HB, PA2G4, PAAF1, PABPC1, PABPC1L, PABPC3, PABPC4, PABPC5, PABPN1, PACC1, PACSIN1, PACSIN2
13. PACSIN3, PADI2, PAF1, PAFAH1B1, PAFAH1B2, PAFAH1B3, PAFAH2, PAG1, PAH, PAICS, PAIP1, PAK1, PAK2, PAK3, PAK4, PAK5, PAK6, PALD1, PALLD, PALM, PALS1, PALS2, PAM, PAM16, PANK4, PANX1, PAPLN, PAPOLA, PAPOLB, PAPOLG, PAPPA, PAPSS1, PAPSS2, PARD3, PARK7, PARP1, PARP12, PARP14, PARP4, PARP9, PARVA, PARVB, PARVG, PATJ, PATL1, PAWR, PAXX, PBDC1, PBK, PBLD
14. PBOV1, PBX4, PBXIP1, PC, PCBD1, PCBP1, PCBP2, PCBP3, PCBP4, PCDH1, PCDH12, PCDH18, PCDHAC2, PCDHB16, PCDHB3, PCDHGC3, PCID2, PCK2, PCLO, PCM1, PCMT1, PCNA, PCNX3, PCOLCE, PCOLCE2, PCSK1N, PCSK2, PCSK5, PCSK6, PCSK9, PCTP, PCYOX1, PCYOX1L, PCYT2, PDAP1, PDCD10, PDCD2L, PDCD4, PDCD5, PDCD6, PDCD6IP, PDCD7, PDCL3, PDE12, PDE1A, PDE1C, PDE2A, PDE3B, PDE5A, PDE6C
15. PDE6D, PDE8B, PDGFC, PDGFD, PDGFRA, PDGFRB, PDGFRL, PDHA1, PDHB, PDHX, PDIA3, PDIA4, PDIA5, PDIA6, PDK3, PDLIM1, PDLIM2, PDLIM4, PDLIM5, PDLIM7, PDP1, PDRG1, PDS5A, PDS5B, PDXK, PDZD11, PDZD2, PDZK1, PEA15, PEBP1, PECAM1, PEF1, PEG10, PELI1, PELI2, PELO, PELP1, PEPD, PES1, PEX11B, PEX16, PFAS, PFDN1, PFDN2, PFDN4, PFDN5, PFDN6, PFKFB2, PFKFB3, PFKL
16. PFKM, PFKP, PFN1, PFN2, PGAM1, PGAM2, PGAM4, PGAM5, PGAP6, PGBD5, PGD, PGK1, PGK2, PGLS, PGLYRP3, PGM1, PGM2L1, PGP, PGPEP1, PGRMC1, PGRMC2, PHACTR4, PHB1, PHB2, PHF10, PHF14, PHF5A, PHF6, PHGDH, PHKA1, PHKB, PHLDA1, PHLDA2, PHLDA3, PHPT1, PHYHIPL, PI15, PI4K2A, PI4KA, PICALM, PIEZO1, PIGK, PIGP, PIGR, PIGS, PIGU, PIK3AP1, PIK3C2A, PIK3CG, PIK3R1
17. PIK3R2, PIK3R3, PIK3R4, PIN1, PIN4, PIP, PIP4K2A, PIP4K2B, PIP4K2C, PIP4P1, PIP4P2, PIP5K1A, PIP5K1C, PIPOX, PIPSL, PIR, PITHD1, PITPNA, PITPNB, PITRM1, PKHD1L1, PKLR, PKM, PKN1, PKN2, PKN3, PKP1, PKP2, PKP3, PKP4, PLA1A, PLA2G2A, PLA2G2D, PLA2G4A, PLA2G7, PLAA, PLAAT3, PLAC8, PLAT, PLAU, PLAUR, PLBD1, PLCB1, PLCB3, PLCB4, PLCD1, PLCD3, PLCG1, PLCG2, PLCL1
18. PLD1, PLD2, PLD3, PLD5, PLEC, PLEK, PLEK2, PLEKHA4, PLEKHA5, PLEKHB2, PLEKHF1, PLEKHF2, PLEKHO2, PLEKHS1, PLG, PLGRKT, PLIN2, PLIN3, PLK1, PLOD1, PLOD2, PLOD3, PLP1, PLP2, PLPBP, PLPP1, PLPP2, PLPP3, PLRG1, PLS1, PLS3, PLSCR1, PLSCR3, PLSCR4, PLTP, PLXNA1, PLXNA2, PLXNA4, PLXNB1, PLXNB2, PLXNB3, PLXNC1, PLXND1, PM20D2, PMEL, PML, PMM2, PMPCA, PMPCB, PMVK
19. PNMA2, PNN, PNO1, PNP, PNPLA8, PNPO, PNRC1, PODXL, PODXL2, POF1B, POFUT1, POGLUT1, POGLUT3, POLD1, POLD2, POLDIP2, POLE, POLE3, POLE4, POLR1A, POLR1B, POLR1C, POLR1D, POLR2A, POLR2B, POLR2C, POLR2E, POLR2H, POLR2I, POLR2J, POLR2L, POLR3A, POLR3C, POLR3H, POMP, PON2, POP1, POP7, POR, POSTN, POTEE, PPA1, PPA2, PPAN, PPARG, PPAT, PPCS, PPFIA1, PPFIBP1, PPFIBP2
20. PPIA, PPIAL4A, PPIAL4C, PPIAL4G, PPIB, PPIC, PPID, PPIE, PPIF, PPIG, PPIH, PPIL1, PPIL2, PPIL3, PPIL4, PPIP5K1, PPL, PPM1B, PPM1F, PPM1G, PPME1, PPOX, PPP1CA, PPP1CB, PPP1CC, PPP1R13L, PPP1R14A, PPP1R14B, PPP1R16A, PPP1R16B, PPP1R18, PPP1R1B, PPP1R2B, PPP1R7, PPP1R8, PPP2CA, PPP2CB, PPP2R1A, PPP2R1B, PPP2R2A, PPP2R2B, PPP2R2D, PPP2R5A, PPP2R5C, PPP2R5D, PPP2R5E, PPP3CA, PPP3CB, PPP3CC, PPP3R1
21. PPP4C, PPP4R1, PPP4R2, PPP5C, PPP6C, PPP6R1, PPP6R3, PPT1, PRC1, PRCP, PRDX1, PRDX2, PRDX3, PRDX4, PRDX5, PRDX6, PREB, PRELP, PREP, PREX1, PREX2, PRF1, PRG2, PRG4, PRIM1, PRKAA1, PRKAA2, PRKACA, PRKACB, PRKAG1, PRKAR1A, PRKAR1B, PRKAR2A, PRKAR2B, PRKCA, PRKCB, PRKCD, PRKCI, PRKCSH, PRKCZ, PRKDC, PRKG1, PRKRA, PRMT1, PRMT3, PRMT5, PRMT8, PRNP, PROCR, PROM1
22. PROM2, PROS1, PROSER2, PRPF19, PRPF31, PRPF38A, PRPF4, PRPF40A, PRPF6, PRPF8, PRPH, PRPS1, PRPS1L1, PRPS2, PRPSAP1, PRPSAP2, PRR12, PRR15L, PRR7, PRRC1, PRSS1, PRSS2, PRSS22, PRSS23, PRSS3, PRSS35, PRSS8, PRTFDC1, PRTN3, PRUNE2, PRXL2A, PRXL2B, PSAP, PSAT1, PSCA, PSEN1, PSEN2, PSENEN, PSG9, PSIP1, PSMA1, PSMA2, PSMA3, PSMA4, PSMA5, PSMA6, PSMA7, PSMA8, PSMB1, PSMB10
23. PSMB2, PSMB3, PSMB4, PSMB5, PSMB6, PSMB7, PSMB8, PSMB9, PSMC1, PSMC2, PSMC3, PSMC4, PSMC5, PSMC6, PSMD1, PSMD10, PSMD11, PSMD12, PSMD13, PSMD14, PSMD2, PSMD3, PSMD4, PSMD5, PSMD6, PSMD7, PSMD8, PSMD9, PSME1, PSME2, PSME3, PSME4, PSMF1, PSMG1, PSMG2, PSMG3, PSMG4, PSPC1, PSPH, PTBP1, PTBP3, PTCD3, PTCH1, PTDSS1, PTER, PTGDR2, PTGES, PTGES2, PTGES3, PTGFRN
24. PTGIS, PTGR1, PTGS1, PTGS2, PTHLH, PTK2, PTK6, PTK7, PTMA, PTMS, PTN, PTP4A1, PTP4A2, PTPA, PTPMT1, PTPN1, PTPN11, PTPN12, PTPN14, PTPN2, PTPN23, PTPN6, PTPRA, PTPRB, PTPRD, PTPRE, PTPRF, PTPRG, PTPRH, PTPRJ, PTPRK, PTPRM, PTPRS, PTPRU, PTPRZ1, PTRH2, PTRHD1, PTTG1IP, PTX3, PUDP, PUF60, PUM1, PUM3, PURA, PURB, PUS1, PUS3, PUS7, PVR, PWP1
25. PWP2, PXDN, PXDNL, PXK, PXN, PYCARD, PYCR1, PYCR2, PYCR3, PYGB, PYGL, PYGM, PYM1, QARS1, QDPR, QNG1, QPCT, QPRT, QRICH1, QSOX1, QSOX2, QTRT1, QTRT2, RAB10, RAB11A, RAB11B, RAB11FIP1, RAB11FIP5, RAB12, RAB13, RAB14, RAB15, RAB17, RAB18, RAB1A, RAB1B, RAB20, RAB21, RAB22A, RAB23, RAB24, RAB25, RAB27A, RAB27B, RAB29, RAB2A, RAB2B, RAB31, RAB32, RAB34
26. RAB35, RAB36, RAB38, RAB39A, RAB3A, RAB3B, RAB3C, RAB3D, RAB3GAP1, RAB3GAP2, RAB43, RAB4A, RAB4B, RAB5A, RAB5B, RAB5C, RAB6A, RAB6B, RAB6C, RAB7A, RAB8A, RAB8B, RAB9A, RAB9B, RABGAP1, RABGAP1L, RABGEF1, RABGGTB, RABIF, RABL6, RAC1, RAC2, RAC3, RACGAP1, RACK1, RAD21, RAD21L1, RAD23B, RAD50, RAD54B, RADIL, RAE1, RAI14, RALA, RALB, RALY, RALYL, RAN, RANBP1, RANBP10
27. RANBP2, RANBP6, RANBP9, RANGAP1, RANGRF, RAP1A, RAP1B, RAP1GDS1, RAP2A, RAP2B, RAP2C, RAPH1, RARRES1, RARRES2, RARS1, RASA1, RASA2, RASA3, RASAL3, RB1, RBBP4, RBBP7, RBM12, RBM14, RBM15, RBM17, RBM23, RBM25, RBM26, RBM27, RBM28, RBM39, RBM4, RBM42, RBM4B, RBM8A, RBMS1, RBMS3, RBMX, RBMXL1, RBMXL2, RBMXL3, RBP1, RBX1, RCC1, RCC2, RCL1, RCN1, RCN2, RCOR1
28. RCOR3, RDH10, RDH11, RDH13, RDX, RECK, RECQL, REEP5, REEP6, REG4, RELA, RELL1, RELN, RELT, RENBP, REP15, REPIN1, REPS1, REPS2, RER1, RETREG3, RETSAT, REXO2, RFC1, RFC2, RFC3, RFC4, RFC5, RFTN1, RFTN2, RGN, RGPD1, RGPD2, RGPD6, RGPD8, RGS10, RGS17, RGS19, RGS20, RGS4, RHAG, RHBDD2, RHBDF1, RHBDF2, RHEB, RHOA, RHOB, RHOBTB3, RHOC, RHOD
29. RHOF, RHOG, RHOH, RHOJ, RHOQ, RHOV, RHOXF2, RHPN2, RIC8A, RIC8B, RICTOR, RIDA, RIGI, RIN1, RIOK1, RIOK2, RIOX2, RIPOR1, RIT1, RMDN1, RMDN3, RMI2, RMND1, RNASE4, RNASEH2A, RNASEH2B, RNASEH2C, RNASET2, RNF11, RNF13, RNF130, RNF149, RNF167, RNF20, RNF213, RNF31, RNF40, RNF43, RNF7, RNH1, RNMT, RNPEP, RNPS1, ROBO1, ROBO2, ROCK1, ROCK2, ROMO1, ROR1, ROR2
30. ROS1, RP2, RPA1, RPA2, RPA3, RPAP1, RPE, RPF2, RPIA, RPL10, RPL10A, RPL10L, RPL11, RPL12, RPL13, RPL13A, RPL14, RPL15, RPL17, RPL18, RPL18A, RPL19, RPL21, RPL22, RPL22L1, RPL23, RPL23A, RPL24, RPL26, RPL26L1, RPL27, RPL27A, RPL28, RPL29, RPL3, RPL30, RPL31, RPL32, RPL34, RPL35, RPL35A, RPL36, RPL36AL, RPL37A, RPL38, RPL3L, RPL4, RPL5, RPL6, RPL7
31. RPL7A, RPL7L1, RPL8, RPL9P8, RPLP0, RPLP0P6, RPLP1, RPLP2, RPN1, RPN2, RPP30, RPRD1B, RPS10, RPS11, RPS12, RPS13, RPS14, RPS15, RPS15A, RPS16, RPS17, RPS18, RPS19, RPS19BP1, RPS2, RPS20, RPS21, RPS23, RPS24, RPS25, RPS26, RPS27, RPS27A, RPS27L, RPS28, RPS29, RPS3, RPS3A, RPS4X, RPS4Y1, RPS4Y2, RPS5, RPS6, RPS6KA1, RPS6KA2, RPS6KA3, RPS6KA5, RPS6KA6, RPS6KB1, RPS7
32. RPS8, RPS9, RPSA, RPTOR, RRAGA, RRAS, RRAS2, RRBP1, RRM1, RRM2, RRM2B, RRN3, RRP1, RRP12, RRP15, RRP1B, RRP8, RRP9, RRS1, RSF1, RSL1D1, RSL24D1, RSPH6A, RSPRY1, RSU1, RTCA, RTCB, RTF2, RTL8C, RTN1, RTN3, RTN4, RTN4RL2, RTRAF, RUFY1, RUFY3, RUNX1, RUSC1, RUVBL1, RUVBL2, S100A1, S100A10, S100A11, S100A12, S100A13, S100A14, S100A16, S100A4, S100A6, S100A8
33. S100A9, S100B, S100P, S1PR1, S1PR4, SAA1, SAA2, SACM1L, SAE1, SAFB, SAFB2, SAMD4B, SAMD5, SAMD9, SAMD9L, SAMHD1, SAMM50, SAP18, SAR1A, SAR1B, SARS1, SARS2, SART3, SASH3, SBDS, SBF1, SBNO1, SBSN, SBSPON, SCAF4, SCAI, SCAMP1, SCAMP2, SCAMP3, SCAMP4, SCARB1, SCARB2, SCCPDH, SCD, SCFD1, SCG2, SCG5, SCIN, SCLY, SCO1, SCP2, SCPEP1, SCRIB, SCRN1, SCYL1
34. SCYL2, SCYL3, SDC2, SDC3, SDC4, SDCBP, SDCBP2, SDF2, SDF2L1, SDF4, SDHA, SDHAF2, SDHB, SDSL, SEC11A, SEC13, SEC14L1, SEC14L2, SEC16A, SEC22B, SEC23A, SEC23B, SEC23IP, SEC24A, SEC24B, SEC24C, SEC24D, SEC31A, SEC61A1, SEC61B, SEC61G, SECTM1, SEH1L, SEL1L, SELENBP1, SELENOF, SELENOI, SELENOO, SELP, SELPLG, SEMA3A, SEMA3B, SEMA3C, SEMA3D, SEMA3F, SEMA4A, SEMA4C, SEMA4D, SEMA5A, SEMA7A
35. SEMG1, SEPHS1, SEPTIN1, SEPTIN10, SEPTIN11, SEPTIN14, SEPTIN2, SEPTIN4, SEPTIN6, SEPTIN7, SEPTIN8, SEPTIN9, SERAC1, SERBP1, SERINC1, SERINC2, SERINC3, SERINC5, SERPINA1, SERPINA3, SERPINA6, SERPINB1, SERPINB12, SERPINB2, SERPINB3, SERPINB4, SERPINB5, SERPINB6, SERPINB8, SERPINB9, SERPINC1, SERPIND1, SERPINE1, SERPINE2, SERPINF1, SERPINF2, SERPINH1, SESTD1, SET, SETBP1, SETX, SF1, SF3A1, SF3A2, SF3A3, SF3B1, SF3B2, SF3B3, SF3B4, SF3B5
36. SF3B6, SFN, SFPQ, SFRP1, SFRP4, SFT2D1, SFT2D2, SFTPB, SFXN1, SFXN2, SFXN3, SGCB, SGCD, SGCE, SGPL1, SGSH, SGTA, SGTB, SH2D2A, SH3BGRL, SH3BGRL2, SH3BGRL3, SH3BP4, SH3GL1, SH3GL2, SH3GLB1, SH3GLB2, SH3KBP1, SHB, SHC1, SHCBP1, SHISA2, SHISA3, SHISA4, SHMT1, SHMT2, SHOC2, SHPK, SHROOM2, SHROOM3, SHTN1, SI, SIAE, SIGIRR, SIGMAR1, SIL1, SIM2, SIN3A, SIPA1, SIRPA
37. SIRT5, SIT1, SIX5, SKIC2, SKIC3, SKIC8, SKIL, SKP1, SLC12A1, SLC12A2, SLC12A4, SLC12A5, SLC12A6, SLC12A7, SLC12A9, SLC15A1, SLC15A4, SLC15A5, SLC16A1, SLC16A10, SLC16A2, SLC16A3, SLC16A4, SLC16A6, SLC16A7, SLC17A5, SLC18A2, SLC19A1, SLC19A2, SLC1A1, SLC1A3, SLC1A4, SLC1A5, SLC1A6, SLC20A1, SLC20A2, SLC22A13, SLC22A5, SLC23A2, SLC25A1, SLC25A10, SLC25A11, SLC25A12, SLC25A13, SLC25A22, SLC25A24, SLC25A3, SLC25A37, SLC25A4, SLC25A40
38. SLC25A5, SLC25A6, SLC26A2, SLC26A6, SLC27A3, SLC29A1, SLC2A1, SLC2A12, SLC2A3, SLC2A6, SLC30A1, SLC30A7, SLC31A1, SLC33A1, SLC34A2, SLC35B2, SLC35E1, SLC35F2, SLC35F5, SLC35F6, SLC37A2, SLC38A1, SLC38A2, SLC38A3, SLC38A4, SLC38A5, SLC38A9, SLC39A10, SLC39A11, SLC39A14, SLC39A4, SLC39A6, SLC39A7, SLC3A2, SLC43A1, SLC43A2, SLC43A3, SLC44A1, SLC44A2, SLC44A4, SLC45A2, SLC46A1, SLC49A4, SLC4A11, SLC4A1AP, SLC4A2, SLC4A7, SLC52A2, SLC52A3, SLC5A1
39. SLC5A6, SLC67A1, SLC6A14, SLC6A6, SLC6A8, SLC6A9, SLC7A1, SLC7A11, SLC7A2, SLC7A3, SLC7A4, SLC7A5, SLC7A6, SLC7A7, SLC8A1, SLC9A1, SLC9A6, SLCO3A1, SLCO4A1, SLFN12, SLFN13, SLIRP, SLIT1, SLIT2, SLIT3, SLITRK4, SLITRK6, SLK, SLTM, SMAD1, SMAD2, SMAD3, SMAD5, SMAD9, SMAGP, SMAP, SMAP1, SMARCA1, SMARCA2, SMARCA4, SMARCA5, SMARCAD1, SMARCB1, SMARCC1, SMARCC2, SMARCD1, SMARCD2, SMARCD3, SMARCE1, SMC1A
40. SMC2, SMC3, SMC4, SMCHD1, SMG1, SMG8, SMG9, SMIM10, SMIM2, SMIM5, SMN1, SMOC1, SMPD4, SMPDL3B, SMS, SMU1, SMURF2, SMYD5, SNAP23, SNAP25, SNAP29, SNAP91, SNAPIN, SNCA, SNCG, SND1, SNED1, SNF8, SNRNP200, SNRNP40, SNRNP70, SNRPA, SNRPA1, SNRPB, SNRPB2, SNRPC, SNRPD1, SNRPD2, SNRPD3, SNRPE, SNRPF, SNRPG, SNRPN, SNTB1, SNTB2, SNU13, SNUPN, SNURF, SNW1, SNX1
41. SNX12, SNX17, SNX18, SNX2, SNX24, SNX27, SNX3, SNX33, SNX4, SNX5, SNX6, SNX8, SNX9, SOAT1, SOD1, SOD3, SON, SORBS1, SORD, SORL1, SORT1, SOSTDC1, SOX6, SPA17, SPAG9, SPANXB1, SPANXC, SPARC, SPART, SPAST, SPATS2L, SPC24, SPC25, SPCS2, SPCS3, SPEF2, SPG21, SPIN3, SPIN4, SPINT1, SPINT2, SPMIP10, SPN, SPNS1, SPO11, SPOCK1, SPOCK2, SPOCK3, SPON1, SPON2
42. SPP1, SPP2, SPPL2A, SPR, SPRY2, SPRY4, SPRYD4, SPRYD7, SPTA1, SPTAN1, SPTB, SPTBN1, SPTBN2, SPTBN4, SPTLC1, SPTLC2, SQOR, SQSTM1, SRA1, SRC, SREK1, SRGAP1, SRGAP2, SRGAP2C, SRGN, SRI, SRM, SRMS, SRP14, SRP19, SRP54, SRP68, SRP72, SRP9, SRPK1, SRPK2, SRPRB, SRPX, SRPX2, SRR, SRRM1, SRRM2, SRRM5, SRRT, SRSF1, SRSF10, SRSF11, SRSF12, SRSF2, SRSF3
43. SRSF4, SRSF5, SRSF6, SRSF7, SRSF8, SRSF9, SRXN1, SSB, SSBP1, SSC5D, SSH2, SSR1, SSR3, SSR4, SSRP1, ST13, ST14, ST3GAL1, ST3GAL4, ST6GAL1, STAC3, STAG1, STAG2, STAM, STAM2, STAMBP, STAMBPL1, STARD10, STARD3NL, STAT1, STAT2, STAT3, STAT5A, STAT5B, STAU1, STAU2, STC1, STC2, STEAP2, STEAP3, STEAP4, STIM1, STING1, STIP1, STK10, STK16, STK24, STK25, STK26, STK38
44. STK38L, STK39, STK4, STK40, STMN1, STMN2, STOM, STOML2, STRA6, STRAP, STRBP, STRIP2, STRN3, STT3A, STT3B, STUB1, STX10, STX12, STX16, STX1A, STX2, STX4, STX5, STX7, STX8, STXBP1, STXBP2, STXBP3, STXBP6, SUB1, SUCLA2, SUCLG1, SUCLG2, SUDS3, SUGT1, SULF1, SULF2, SULT1A1, SULT1A4, SULT1C2, SULT1E1, SULT2B1, SUMF2, SUMO1, SUMO2, SUMO3, SUPT16H, SUPT4H1, SUPT5H, SUPT6H
45. SURF1, SURF4, SUSD1, SUSD2, SUSD3, SVEP1, SVIL, SVIP, SWAP70, SYF2, SYK, SYMPK, SYNCRIP, SYNE2, SYNGR1, SYNGR2, SYNJ2BP, SYP, SYPL1, SYT1, SYTL5, SYVN1, TACSTD2, TAF10, TAF15, TAF1C, TAF9B, TAGLN, TAGLN2, TAGLN3, TALDO1, TAMM41, TANC1, TANK, TAOK1, TAOK2, TAOK3, TAP1, TAP2, TAPBP, TARDBP, TARS1, TAS1R1, TASOR2, TATDN1, TAX1BP1, TAX1BP3, TBATA, TBC1D10A, TBC1D10B
46. TBC1D15, TBC1D2, TBC1D24, TBC1D4, TBCA, TBCB, TBCC, TBCD, TBCE, TBK1, TBL1X, TBL1XR1, TBL1Y, TBL3, TBPL1, TBRG4, TBX6, TBXAS1, TCAF1, TCEA1, TCEA2, TCERG1, TCIRG1, TCOF1, TCP1, TECR, TECTA, TELO2, TENM1, TENM2, TENM3, TENM4, TERF2IP, TES, TEX10, TFAM, TFAP4, TFB2M, TFCP2, TFEB, TFG, TFPI, TFR2, TFRC, TG, TGFA, TGFB1, TGFB1I1, TGFB2, TGFB3
47. TGFBI, TGFBR1, TGFBR2, TGFBR3, TGFBRAP1, TGM2, TGM3, TGM4, TGM5, TGM6, TGOLN2, THADA, THBD, THBS1, THBS2, THBS3, THBS4, THEM6, THEMIS, THG1L, THNSL2, THOC1, THOC2, THOC3, THOC5, THOC6, THOC7, THOP1, THRAP3, THSD4, THUMPD2, THUMPD3, THY1, TIA1, TIAL1, TIFA, TIGAR, TIMM13, TIMM23, TIMM44, TIMM50, TIMM8A, TIMM8B, TIMM9, TIMP1, TIMP2, TIMP3, TINAGL1, TIPRL, TJP1
48. TJP2, TJP3, TK1, TKFC, TKT, TLE3, TLE4, TLL1, TLL2, TLN1, TLN2, TLNRD1, TLR2, TLR3, TM4SF1, TM4SF20, TM7SF3, TM9SF1, TM9SF2, TM9SF3, TM9SF4, TMA16, TMBIM1, TMC4, TMC5, TMC8, TMCO1, TMED1, TMED10, TMED2, TMED3, TMED4, TMED5, TMED7, TMED9, TMEM100, TMEM106B, TMEM109, TMEM119, TMEM120A, TMEM126A, TMEM127, TMEM138, TMEM147, TMEM14C, TMEM163, TMEM165, TMEM167A, TMEM168, TMEM179B
49. TMEM184A, TMEM192, TMEM200A, TMEM205, TMEM209, TMEM214, TMEM222, TMEM230, TMEM238, TMEM243, TMEM245, TMEM256, TMEM258, TMEM30A, TMEM30B, TMEM33, TMEM38A, TMEM41B, TMEM43, TMEM47, TMEM50A, TMEM50B, TMEM51, TMEM54, TMEM59, TMEM63A, TMEM68, TMEM87A, TMEM9, TMEM97, TMEM9B, TMF1, TMIGD2, TMOD3, TMPO, TMPRSS4, TMPRSS7, TMSB10, TMSB4X, TMT1A, TMT1B, TMUB1, TMX1, TMX2, TMX3, TNC, TNFAIP2, TNFAIP8, TNFAIP8L1, TNFRSF10A
50. TNFRSF10B, TNFRSF10D, TNFRSF11B, TNFRSF12A, TNFRSF17, TNFRSF1A, TNFRSF21, TNFRSF6B, TNFSF10, TNIK, TNIP1, TNKS1BP1, TNNC1, TNNC2, TNNT3, TNPO1, TNPO2, TNPO3, TNS3, TNXB, TOE1, TOGARAM2, TOLLIP, TOM1, TOM1L1, TOM1L2, TOMM20, TOMM22, TOMM34, TOMM40, TOMM6, TOMM7, TOMM70, TOP1, TOP2A, TOP2B, TOP3A, TOR1A, TOR1AIP1, TOR1AIP2, TOR1B, TOR2A, TOR3A, TOR4A, TP53, TP53BP1, TP53I3, TP53RK, TPBG, TPD52
51. TPD52L2, TPH2, TPI1, TPK1, TPM1, TPM2, TPM3, TPM4, TPMT, TPP1, TPP2, TPPP, TPPP3, TPR, TPRA1, TPRG1L, TPRKB, TPRN, TPST1, TPT1, TRA2A, TRA2B, TRABD, TRABD2A, TRADD, TRAF2, TRAF7, TRAM1, TRAP1, TRAPPC1, TRAPPC11, TRAPPC2, TRAPPC3, TRAPPC4, TRAPPC6B, TRAPPC8, TRAT1, TRHDE, TRIB1, TRIL, TRIM14, TRIM16, TRIM21, TRIM22, TRIM23, TRIM25, TRIM28, TRIM3, TRIM32, TRIM47
52. TRIM56, TRIM72, TRIM75, TRIO, TRIOBP, TRIP10, TRIP13, TRIP6, TRMT1, TRMT112, TRMT1L, TRMT6, TRMT61A, TRO, TROAP, TRPM4, TRPT1, TRPV2, TRPV4, TRRAP, TSBP1, TSC22D1, TSFM, TSG101, TSGA10, TSKU, TSN, TSNAX, TSPAN1, TSPAN10, TSPAN13, TSPAN14, TSPAN15, TSPAN3, TSPAN33, TSPAN4, TSPAN6, TSPAN7, TSPAN9, TSPO, TSPY10, TSPYL5, TSR1, TST, TSTD1, TTC1, TTC27, TTC29, TTC33, TTC38
53. TTC41P, TTC5, TTC7A, TTC7B, TTC9, TTC9C, TTI1, TTK, TTL, TTLL12, TTN, TTYH1, TTYH2, TTYH3, TUBA1A, TUBA1B, TUBA1C, TUBA3E, TUBA4A, TUBAL3, TUBB, TUBB1, TUBB2A, TUBB2B, TUBB3, TUBB4A, TUBB4B, TUBB6, TUBB8, TUBG1, TUBG2, TUBGCP2, TUBGCP3, TUFM, TUSC2, TUT4, TUT7, TWF1, TWF2, TXLNA, TXN, TXNDC12, TXNDC17, TXNDC5, TXNDC9, TXNIP, TXNL1, TXNL4B, TXNRD1, TXNRD2
54. TYK2, TYMP, TYMS, TYRO3, TYROBP, TYRP1, U2AF1, U2AF1L4, U2AF2, U2SURP, UAP1, UAP1L1, UBA1, UBA2, UBA3, UBA5, UBA6, UBA7, UBAC1, UBAC2, UBAP1, UBAP2, UBASH3A, UBASH3B, UBB, UBE2C, UBE2D1, UBE2D3, UBE2D4, UBE2G1, UBE2G2, UBE2H, UBE2I, UBE2K, UBE2L3, UBE2L6, UBE2M, UBE2N, UBE2NL, UBE2O, UBE2R2, UBE2S, UBE2T, UBE2V1, UBE2V2, UBE2Z, UBE3A, UBE3C, UBE4A, UBE4B
55. UBL3, UBL5, UBL7, UBP1, UBQLN1, UBQLN2, UBR1, UBR2, UBR4, UBR5, UBTD1, UBTD2, UBTF, UBTFL1, UBXN1, UBXN6, UBXN7, UCHL1, UCHL3, UCHL5, UCK2, UEVLD, UFC1, UFD1, UFL1, UGCG, UGDH, UGGT1, UGP2, UGT1A6, UHRF1, UHRF2, ULBP1, ULBP2, ULBP3, ULK3, UMPS, UNC13D, UNC45A, UNC5CL, UNC80, UNC93B1, UPF1, UPF2, UPK1B, UPK3BL1, UPP1, UQCC1, UQCR10, UQCR11
56. UQCRB, UQCRC1, UQCRC2, UQCRFS1, UQCRFS1P1, UQCRH, UQCRQ, URB1, URB2, UROC1, UROD, USH1C, USO1, USP10, USP11, USP13, USP14, USP15, USP19, USP24, USP34, USP39, USP4, USP5, USP6NL, USP7, USP8, USP9X, UTP15, UTP18, UTP20, UTP23, UTP3, UTP4, UTRN, UTS2B, UVRAG, UXS1, UXT, VAC14, VAMP2, VAMP3, VAMP4, VAMP5, VAMP7, VAMP8, VANGL1, VAPA, VAPB, VARS1
57. VASH1, VASN, VASP, VAT1, VAV1, VAV2, VBP1, VCAM1, VCAN, VCL, VCP, VDAC1, VDAC2, VDAC3, VGF, VIL1, VILL, VIM, VIT, VKORC1, VKORC1L1, VLDLR, VMA21, VMP1, VPS13C, VPS16, VPS18, VPS25, VPS26B, VPS28, VPS29, VPS33A, VPS35, VPS35L, VPS36, VPS37B, VPS37C, VPS37D, VPS41, VPS45, VPS4A, VPS4B, VPS50, VPS52, VPS53, VPS9D1, VRK1, VSNL1, VTA1, VTCN1
58. VTI1A, VTI1B, VTN, VWA1, VWA2, VWF, WARS1, WASF2, WASF3, WASHC4, WASHC5, WASL, WBP1L, WBP2, WDFY1, WDHD1, WDR1, WDR11, WDR12, WDR18, WDR26, WDR3, WDR36, WDR4, WDR43, WDR45, WDR45B, WDR48, WDR6, WDR7, WDR74, WDR75, WDR77, WDR81, WDR82, WEE1, WFDC1, WFDC2, WFS1, WLS, WNK1, WNT16, WNT5A, WNT5B, WNT6, WRAP73, WTAP, WWP1, WWP2, XAB2
59. XAGE1B, XDH, XIRP2, XPNPEP1, XPNPEP3, XPO1, XPO5, XPO6, XPO7, XPOT, XPR1, XRCC5, XRCC6, XRN2, XYLB, YARS1, YARS2, YBX1, YBX2, YBX3, YES1, YIF1A, YIF1B, YIPF3, YIPF4, YIPF5, YIPF6, YKT6, YOD1, YPEL5, YRDC, YTHDC1, YTHDC2, YTHDF1, YTHDF2, YWHAB, YWHAE, YWHAG, YWHAH, YWHAQ, YWHAZ, ZBED6, ZBTB8OS, ZC3H15, ZC3H18, ZC3HAV1, ZCCHC3, ZCCHC8, ZDBF2, ZDHHC13
60. ZDHHC14, ZDHHC17, ZDHHC20, ZDHHC23, ZDHHC5, ZDHHC9, ZFAND1, ZFAND4, ZFP36L1, ZFPL1, ZFR, ZFYVE16, ZG16B, ZGRF1, ZMPSTE24, ZMYM6, ZNF169, ZNF185, ZNF19, ZNF207, ZNF214, ZNF225, ZNF326, ZNF407, ZNF480, ZNF512, ZNF622, ZNF625, ZNF687, ZNRD2, ZPR1, ZRANB1, ZRANB3, ZSCAN26, ZW10, ZWILCH, ZYX, ZZEF1